Left side:
- N-(11Z-eicosenoyl)-(4R)-hydroxysphinganine [N-(11Z)-icosenoylphytosphingosine]: CHEBI:85286; formula C38H75NO4, charge 0; SMILES CCCCCCCC/C=C\CCCCCCCCCC(=O)N[C@@H](CO)[C@H](O)[C@H](O)CCCCCCCCCCCCCC
- H2O [water]: CHEBI:15377; formula H2O, charge 0; SMILES O
Right side:
- (11Z)-eicosenoate [gondoate]: CHEBI:32426; formula C20H37O2, charge -1; SMILES CCCCCCCC/C=C\CCCCCCCCCC(=O)[O-]
- (4R)-hydroxysphinganine [phytosphingosine(1+)]: CHEBI:64124; formula C18H40NO3, charge 1; SMILES CCCCCCCCCCCCCC[C@@H](O)[C@@H](O)[C@@H]([NH3+])CO
Reaction SMILES (left to right): CCCCCCCC/C=C\CCCCCCCCCC(=O)N[C@@H](CO)[C@H](O)[C@H](O)CCCCCCCCCCCCCC.[H]O[H]>>CCCCCCCC/C=C\CCCCCCCCCC(=O)[O-].CCCCCCCCCCCCCC[C@@H](O)[C@@H](O)[C@@H]([NH3+])CO
Status: approved, chemically balanced.

Enzymes curated in Swiss-Prot (2 proteins, 2 organisms):
- Homo sapiens (Human): ACER3, Alkaline ceramidase 3 (Q9NUN7; physiological direction left-to-right; experimental; PMID:20068046)
- Mus musculus (Mouse): Acer3, Alkaline ceramidase 3 (Q9D099; physiological direction left-to-right; by similarity)

Literature: PMID:20068046

These participants make up RHEA:45364: N-(11Z-eicosenoyl)-(4R)-hydroxysphinganine + H2O = (11Z)-eicosenoate + (4R)-hydroxysphinganine
Specific form of: an N-acyl-(4R)-4-hydroxysphinganine + H2O = (4R)-hydroxysphinganine + a fatty acid (RHEA:33555)
